Kinetic measurements of one enzymatic reaction
Homo sapiens: cytosol alanyl aminopeptidase (EC 3.4.11.14).
  forward direction; pH 7.5, 37 °C; kcat/Km(Phe-4-methylcoumaryl-7-amide) 5.56e+10 M^-1 s^-1, kcat 9.3 s^-1, Km(Phe-4-methylcoumaryl-7-amide) 0.000167 M

Reaction: H2O + Phe-4-methylcoumaryl-7-amide <-> L-Phenylalanine + 7-Amino-4-methylcoumarin (SABIO-RK)